A drug

Properties
  Source: Coptis japonica, Coptis chinensis, Coptis deltoidea, Coptis teeta
  Component: Berberine, Palmatine, Jateorrhizine, Coptisine, Worenine, Magnoflorine, Ferulic acid, Chlorogenic acid, Tetrahydroberberine, Tetrahydropalmatine

Efficacy
  Antibacterial, Antispasmodic, Choleretic, Stomachic

The drug described above: Coptis rhizome (JP19)
KEGG drug D00092
Also called: Powdered coptis rhizome (JP19)

Classification
  Therapeutic category of drugs in Japan > 5  Crude drugs and Chinese medicine formulations > 51  Crude drugs > 510  Crude drugs > 5100  Crude drugs
  Classification of Japanese OTC drugs > Agents for digestive organs > 11 Stomachics
  Classification of Japanese OTC drugs > Agents for digestive organs > 14 Two or more combinations from antacids, stomachics, digestives, and intestinal regulators
  Risk category of Japanese OTC drugs > Second-class OTC drugs > Crude drugs > Coptis rhizome
  Risk category of Japanese OTC drugs > Third-class OTC drugs > Crude drugs > Coptis rhizome
  Traditional Chinese Medicine in Japan > Crude drugs > Drugs for clearing heat > Drugs for clearing heat
  Traditional Chinese Medicine in Japan > Crude drugs > Stomachic and antidiarrheal drugs > Stomachic and antidiarrheal drugs
  Traditional Chinese Medicine in Japan > Crude drugs > Drugs for external use > Drugs for external use
  Crude drugs > Dicot plants: others > Ranunculaceae (buttercup family)
  Drugs listed in the Japanese Pharmacopoeia > Crude drugs

Comment
  Ranunculaceae (buttercup family) Coptis rhizome
  Major component: Berberine
  Therapeutic category: 5100
  Product: D00092<JP>
  Product (mixture): D08711<JP>

Cross-references
  PubChem: 7847160
